Organism: Homo sapiens
Source: CORUM
Cell line: HEK293 cells
Purification: two hybrid; coimmunoprecipitation; pull down
Reference: PMID 17344476

Subunits (2):
- GLIS2 (GLIS family zinc finger 2): Zinc finger protein GLIS2
- CTNND1 (catenin delta 1): Catenin delta-1

Complex: CTNND1-GLIS2 complex
Functions: nucleus; regulation of DNA-templated transcription
